tricarboxylic acid cycle in Arabidopsis thaliana
Subsystem of OptFlux repository model Arabidopsis_core_model, a genome-scale metabolic model of Arabidopsis thaliana. It holds 5 reactions and 16 genes.

- NAD+ + Isocitrate => CO2, carbon dioxide + NADH + alpha-Ketoglutarate, 2-Oxoglutarate in the mitochondrion. iCit dehydrogenase (EC 1.1.1.41), encoded by (IDH1 [AT4G35260] or IDH2 [AT2G17130] or IDH-III [AT4G35650]) and (IDH-V [AT5G03290] or IDH-VI [AT3G09810]).
- H+, proton + Lipoamide + alpha-Ketoglutarate, 2-Oxoglutarate => CO2, carbon dioxide + Succinyldihydrolipoamide in the mitochondrion. KG dehydrogenase (EC 1.2.4.2), encoded by 2*(AT5G65750 or AT3G55410).
- CoA + Succinyldihydrolipoamide => Dihydrolipoamide + Succinyl-CoA in the mitochondrion. DHL succinyltransferase (EC 2.3.1.61), encoded by 3*(AT5G55070 or AT4G26910).
- Succinyl-CoA + ADP + Orthophosphate => CoA + Succinate + ATP in the mitochondrion. SCA-CoA ligase (EC 6.2.1.5), encoded by (AT5G08300 or AT5G23250) and AT2G20420.
- H2O, water + Fumarate => Malate in the mitochondrion. Fum hydratase (EC 4.2.1.2), encoded by FUM1 [AT2G47510] or FUM2 [AT5G50950].